An enzyme

## Reaction
17-dehydrostemmadenine + NADP+ = 3,17-didehydrostemmadenine + NADPH + H+

## Reactions in KEGG
17-Dehydrostemmadenine + NADP+ <=> 3,17-Didehydrostemmadenine + NADPH (R13348)

## Substrates
17-dehydrostemmadenine; NADP+

## Products
3,17-didehydrostemmadenine; NADPH; H+

## Pathways
Indole alkaloid biosynthesis (map00901)
Metabolic pathways (map01100)
Biosynthesis of secondary metabolites (map01110)

This enzyme is 3,17-didehydrostemmadenine reductase.
EC 1.5.1.56
Class: Oxidoreductases > Acting on the CH-NH group of donors > With NAD+ or NADP+ as acceptor
Systematic name: 17-dehydrostemmadenine:NADP+ 3(4)-oxidoreductase
Also called: Redox1

## Comment
The enzyme, characterized from the plant Catharanthus roseus (Madagascar periwinkle), participates in a biosynthetic pathway that leads to production of the bisindole alkaloid compounds vinblastine and vincristine, which are used as anticancer drugs. Both the substrate and the product of the enzyme are unstable.

## Orthologs
3,17-didehydrostemmadenine reductase (REDOX1, K27789)

## History
EC 1.5.1.56 created 2024

## References
Qu Y et al. Solution of the multistep pathway for assembly of corynanthean, strychnos, iboga, and aspidosperma monoterpenoid indole alkaloids from 19E-geissoschizine. Proc Natl Acad Sci U S A 115:3180-3185 (2018) PMID:29511102
